Possible Homo sapiens genes, matched automatically to the figure's text: BRCA1, UHRF1, ATM

Caption: Hypothetical model representing the complexity of UHRF1 known or potential roles/interactions in DNA damage repair. Numerous aspects remain to be investigated about UHRF1 interactions and roles during the DNA damage response, as some of its known epigenetic abilities could be also involved in the detection of DNA damage and choice of repair pathway. The model attempts to integrate these different functions to show the complexity that could hide behind every player in the DDR, specifically UHRF1. (A) Recognition and binding of H3K9me3 and H3R2me0 by the TTD and PHD domains could be critical to UHRF1 positioning on damaged DNA; the presence of H3K9me3 could reinforce UHRF1 binding to TIP60, blocking TIP60 interaction with P53 and avoiding the activation of the apoptosis process. TIP60 would be free to acetylate ATM, starting the DDR. (B) The RING domain-dependent ubiquitination of H3K18 and H3K23 could facilitate HR repair by blocking their acetylation, detected in DSB repair via NHEJ, or functioning as docking sites for HR proteins. Trimethylation of H4K20, performed in the presence of UHRF1 and PARP1, could prevent 53BP1 recognition of H4K20me1/2, further impairing the NHEJ repair pathway. (C) UHRF1 is a known RNA-binding protein via SRA domain. Following DNA damage, it could also bind the RNA:DNA hybrids formed in S/G2 phase together with BRCA1, possibly via TTD, facilitating HR; the hypothesised mechanism is similar to the binding of RNA:RNA duplex by the Tudor domain of 53BP1 that directs the repair towards NHEJ.
Paper: The multi-functionality of UHRF1: epigenome maintenance and preservation of genome integrity. Monica Mancini, et al. Nucleic Acids Res. 2021 Jun 21;49(11):6053-6068. PMC8216287, F4
Pathway figure: Multi-functionality of UHRF1: epigenome maintenance and preservation of genome integrity
